Source: MetaCyc pathway diagram

Processes:
1. H2O + GGPP => ent-16-a-hydroxy-kaurene + diphosphate
   catalysed by: ent-kaur-16-ene synthase; ent-kaurene synthase
2. GGPP => ent-kaurene + diphosphate
   catalysed by: ent-kaur-16-ene synthase; ent-kaurene synthase

Pathway name: ent -kaurene biosynthesis II

Identifier: PWY-6653
